Relations of Homo sapiens MEGF8 in Comparative Toxicogenomics Database, through Pathway Commons
Gene-to-gene relations here were derived automatically, often by joining two papers through a shared chemical. They need not mean that one gene acts on the other.

MEGF8 has its expression controlled by PPARA [PMID 19710929].
MEGF8 has its state changed by ABCB1 [PMID 25728017, 28903495]; ALAD [PMID 16341691, 19515364, 20510440, 28903495, 30025905, 30081045]; ALDH2 [PMID 28212632, 28903495]; BACH1 [PMID 28903495, 36096218]; GCLM [PMID 25728017, 28903495]; GSTT1 [PMID 25728017, 28903495]; HECTD4 [PMID 28212632, 28903495]; MT2A [PMID 22005883, 28903495]; MYL2 [PMID 28212632, 28903495]; SLC11A2 [PMID 25483413, 28903495]; SLC4A7 [PMID 17687451, 28903495]; STIM1 [PMID 24953315, 28903495]; TRPC1 [PMID 24953315, 28903495]; VDR [PMID 19515364, 20692022, 23433214, 28903495].
MEGF8 is affected by Arsenic [PMID 25304211]; CGP 52608 [PMID 28238834]; Delta(9)-tetrahydrocannabinol [PMID 29691375]; FR900359 [PMID 37730182]; N(alpha)-methyl-L-tryptophan [PMID 31054353]; Vanadium [PMID 19000753]; acrolein [PMID 32699268]; acrylamide [PMID 32763439]; alpha-pinene [PMID 32699268]; aristolochic acid A [PMID 33212167]; benzo[a]pyrene [PMID 26238291, 27901495, 30157460]; benzo[e]pyrene [PMID 30157460]; butanal [PMID 26079696]; copper(II) sulfate [PMID 19549813]; cyclosporin A [PMID 25562108]; diazinon [PMID 22964155]; dicrotophos [PMID 28302478]; gallic acid [PMID 34408198]; iron dichloride [PMID 35984750]; lead(0) [PMID 28903495]; leflunomide [PMID 28988120]; methapyrilene [PMID 30157460]; ozone [PMID 32699268]; pirinixic acid [PMID 19710929]; quercetin [PMID 21632981].
MEGF8 is affected by sodium arsenite [PMID 22714537]; valproic acid [PMID 23179753]; volatile organic compound [PMID 32699268].
MEGF8 is in a complex with RORA.